Three major subfamilies of mitogen-activated protein kinases (MAPKs) include extracellular signal-regulated kinases (ERKs), the c-Jun amino-terminal kinases (JNKs), and the p38 MAPKs
Effect of Acupuncture on the p38 Signaling Pathway in Several Nervous System Diseases: A Systematic Review. Tzu-Hsuan Wei, et al. Int J Mol Sci. 2020 Jul;21(13):4693. PMC7370084, F2

Three major subfamilies of mitogen-activated protein kinases (MAPKs) include extracellular signal-regulated kinases (ERKs), the c-Jun amino-terminal kinases (JNKs), and the p38 MAPKs. The solid lines ending with arrowheads denote activated proteins, solid lines with blunt ends denote deactivated proteins, and the dotted lines with blunt ends denote partially deactivated proteins.

Automatic matches of the figure's words to Homo sapiens gene names (unchecked): MAPK14, MAPK3, MAPK8, MAPK11, MAPK13, MAPK12, MAPK1, MAPK9, MAPK10, MAP2K3, MAP2K6, MAP2K4, MAP2K7, DUSP1, DUSP10, DUSP16
